Oxidative phosphorylation in Cebuella pygmaea (Pygmy marmoset) (Callithrix pygmaea)

Class: Energy metabolism

Member: Cytochrome c oxidase subunit 5A, mitochondrial, gene COX5A, UniProt B0VYX9
  Location: Mitochondrion inner membrane; Peripheral membrane protein; Matrix side
  Function: Component of the cytochrome c oxidase, the last enzyme in the mitochondrial electron transport chain which drives oxidative phosphorylation. The respiratory chain contains 3 multisubunit complexes succinate dehydrogenase (complex II, CII), ubiquinol-cytochrome c oxidoreductase (cytochrome b-c1 complex, complex III, CIII) and cytochrome c oxidase (complex IV, CIV), that cooperate to transfer electrons derived from NADH and succinate to molecular oxygen, creating an electrochemical gradient over the inner membrane that drives transmembrane transport and the ATP synthase. Cytochrome c oxidase is the component of the respiratory chain that catalyzes the reduction of oxygen to water. Electrons originating from reduced cytochrome c in the intermembrane space (IMS) are transferred via the dinuclear copper A center (CU(A)) of subunit 2 and heme A of subunit 1 to the active site in subunit 1, a binuclear center (BNC) formed by heme A3 and copper B (CU(B)). The BNC reduces molecular oxygen to 2 water molecules using 4 electrons from cytochrome c in the IMS and 4 protons from the mitochondrial matrix.
  Evidence for the pathway: by similarity
